Reaction: GDP-L-fucose + nLc8Cer <=> GDP + G00084
KEGG reaction R06039

[Equation]
GDP-L-fucose + nLc8Cer <=> GDP + G00084

[Pathways]
  Glycosphingolipid biosynthesis - lacto and neolacto series (map00601)

[Enzymes]
  4-galactosyl-N-acetylglucosaminide 3-alpha-L-fucosyltransferase (EC 2.4.1.152)
  3-galactosyl-N-acetylglucosaminide 4-alpha-L-fucosyltransferase (EC 2.4.1.65)
  (EC 2.4.1.-)

[Orthologs]
  galactoside 3(4)-fucosyltransferase 3 (FUT3, K00716): human FUT3
  4-galactosyl-N-acetylglucosaminide 3-alpha-L-fucosyltransferase (FUT9, K03663): human FUT9
  galactoside alpha-1,3-fucosyltransferase 4 (FUT4, K07632): human FUT4
  galactoside alpha-1,3-fucosyltransferase 5 (FUT5, K07633): human FUT5
  galactoside alpha-1,3-fucosyltransferase 6 (FUT6, K07634): human FUT6
